RHEA:76083: (11R)-carlactone + reduced [NADPH--hemoprotein reductase] + O2 = (11R)-19-hydroxycarlactone + oxidized [NADPH--hemoprotein reductase] + H2O + H(+)

Left side:
- (11R)-carlactone: CHEBI:194508; formula C19H26O3, charge 0; SMILES CC1=C[C@H](O/C=C(C)\C=C\C2=C(C)CCCC2(C)C)OC1=O
- reduced [NADPH--hemoprotein reductase]: GENERIC:11964; reactive part FMNH2 (CHEBI:57618)
- O2 [dioxygen]: CHEBI:15379; formula O2, charge 0; SMILES O=O
Right side:
- (11R)-19-hydroxycarlactone: CHEBI:194510; formula C19H26O4, charge 0; SMILES CC1=C[C@H](O/C=C(\C=C\C2=C(C)CCCC2(C)C)CO)OC1=O
- oxidized [NADPH--hemoprotein reductase]: GENERIC:11965; reactive part FMN (CHEBI:58210)
- H2O [water]: CHEBI:15377; formula H2O, charge 0; SMILES O
- H(+) [hydron]: CHEBI:15378; formula H, charge 1; SMILES [H+]
Reaction SMILES (left to right): CC1=C[C@H](O/C=C(C)\C=C\C2=C(C)CCCC2(C)C)OC1=O.CC1=C(C)C=C2C(=C1)NC1=C(NC(=O)NC1=O)N2C[C@H](O)[C@H](O)[C@H](O)COP(=O)([O-])[O-].O=O>>CC1=C[C@H](O/C=C(\C=C\C2=C(C)CCCC2(C)C)CO)OC1=O.CC1=C(C)C=C2C(=C1)/N=C1/C(=O)[N-]C(=O)N=C1N2C[C@H](O)[C@H](O)[C@H](O)COP(=O)([O-])[O-].[H]O[H].[H+]
Status: approved, chemically balanced.

Enzymes curated in Swiss-Prot (1 proteins, 1 organisms):
- Arabidopsis thaliana (Mouse-ear cress): CYP711A1, Cytochrome P450 711A1 (B9DFU2; physiological direction left-to-right; experimental; PMID:25425668)

Literature: PMID:25425668
